FXYD4 (Homo sapiens): relations recorded in Comparative Toxicogenomics Database

FXYD4 is affected by aristolochic acid A [PMID 33212167]; benzo[a]pyrene [PMID 27901495]; methotrexate [PMID 24449571]; paracetamol [PMID 26690555]; progesterone [PMID 21540246].